PFA5 (SGD:S000002867)
GO-CAM causal activity model. Organism: Saccharomyces cerevisiae S288C.

Annotated activities:
- PFA5 acts in protein palmitoylation [direct assay: PMID 16186255]
- PFA5 has palmitoyltransferase activity [direct assay: PMID 16186255]
- PFA5 has zinc ion binding [automatically integrated combinatorial: PMID 30358795]
Other statements:
- PFA5 (located in cell periphery) [high throughput direct assay: PMID 26928762]
- PFA5 (located in plasma membrane) [direct assay: PMID 16647879]